glutathione-glutaredoxin redox reactions (MetaCyc pathway)

3 reactions in ModelSEED biochemistry, ordered through shared intermediates.

1. 2 GSH + Ox-Glutaredoxins <=> Oxidized glutathione + Red-Glutaredoxins
  glutaredoxin reductase (glutathione), rxn20612; EC 1.8.4.2
2. Protein-Disulfides + Red-Glutaredoxins <=> Ox-Glutaredoxins + Protein-Dithiols
  unnamed reaction, rxn41905
3. 2 GSH + Ox-Glutaredoxins <=> Red-Glutaredoxins
  unnamed reaction, rxn45034

Classes: Reductant Biosynthesis; Cofactor, Prosthetic Group, Electron Carrier, and Vitamin Biosynthesis